16-Methoxytabersonine (cpd08486) in ModelSEED biochemistry

formula C22H27N2O3, charge 1, mass 366.0; SMILES CC[C@]12C=CC[NH+]3CC[C@]4(C(=C(C(=O)OC)C1)Nc1cc(OC)ccc14)[C@@H]32; InChIKey AEXBRBWRPNGGEZ-FKBYEOEOSA-O

Synonyms: 16-methoxytabersoninium cation; methyl 16-methoxy-2,3,6,7-tetradehydro-5alpha,12beta,19alpha-aspidospermidin-9-ium-3-carboxylate

KEGG C11675; MetaCyc CPD-7164; ChEBI 58930

Formed in:
- S-Adenosyl-L-methionine + 16-Hydroxytabersonine <=> S-Adenosyl-homocysteine + H+ + 16-Methoxytabersonine (rxn04114, EC 2.1.1.94)
Consumed in:
- H2O + 16-Methoxytabersonine <=> 16-Methoxy-2,3-dihydro-3-hydroxytabersonine (rxn04087)
- O2 + 16-Methoxytabersonine + Reduced flavin <=> H2O + H+ + Flavin + (3R)-3-hydroxy-16-methoxy-1,2-didehydro-2,3-dihydrotabersonine (rxn40662, EC 1.14.14.50)
- O2 + 16-Methoxytabersonine + reduced [NADPH--hemoprotein reductase] <=> H2O + H+ + (3R)-3-hydroxy-16-methoxy-1,2-didehydro-2,3-dihydrotabersonine + oxidized [NADPH--hemoprotein reductase] (rxn53317)